Organisms with evidence: Escherichia coli str. K-12 substr. MG1655, Pseudomonas simiae, Sulfurisphaera tokodaii, Methylorubrum extorquens AM1
Source: MetaCyc

Reaction steps:
1. an electron-transfer quinone [out] + glycolate => an electron-transfer quinol [out] + glyoxylate (EC 1.1.99.14)
   enzyme: glycolate dehydrogenase [Escherichia coli], encoded by glcD (b2979) + glcE (b4468) + glcF (b4467); located in inner membrane (sensu Gram-negative Bacteria), cytosol
2. H+ + 2 glyoxylate => CO2 + tartronate semialdehyde (EC 4.1.1.47)
   enzyme: glyoxylate carboligase [Escherichia coli], encoded by gcl (b0507); cofactors: FAD, thiamine diphosphate, Mg2+; activated by Na+, K+, a -SH Compound, ammonium chloride; inhibited by ubiquinone-0, p-hydroxymercuribenzoate, Cu2+, dithionite, Hg2+
3. tartronate semialdehyde + NAD(P)H + H+ => (R)-glycerate + NAD(P)+ (EC 1.1.1.60)
   enzyme: tartronate semialdehyde reductase [Escherichia coli], encoded by garR (b3125); located in cytosol
4. (R)-glycerate + ATP => H+ + 2-phospho-D-glycerate + ADP (EC 2.7.1.165)
   enzyme: glycerate 2-kinase [Escherichia coli], encoded by glxK (b0514), garK (b3124); located in cytosol
   enzyme: glycerate 2-kinase, gene not recorded; activated by ammonium (allosteric), K+ (allosteric)
   enzyme: glycerate 2-kinase [Pseudomonas simiae], encoded by PS417_13970 (A0A1N7UI49)
   enzyme: glycerate 2-kinase, gene not recorded
   enzyme: glycerate 2-kinase [Sulfolobus tokodaii], encoded by ST2037 (STK_20370); cofactors: Co2+
   enzyme: glycerate 2-kinase [Methylobacterium extorquens], encoded by gckA; located in cytosol

Genes (10): glcD, glcE, glcF, gcl, garR, glxK, PS417_13970, garK, ST2037, gckA

This is the pathway glycolate and glyoxylate degradation I

Identifier: GLYCOLATEMET-PWY
Synonyms: glycolate utilization I; glycolate degradation I
Pathway class: Glycolate Degradation
Part of: superpathway of glycol metabolism and degradation
Expected taxonomic range: Bacteria
Key reactions: glyoxylate carboligase
